Tricarboxylic acid cycle in Sulfurimonas denitrificans (strain ATCC 33889 / DSM 1251) (Thiomicrospira denitrificans (strain ATCC 33889 / DSM 1251))

Class: Carbohydrate metabolism

Sub-pathway: succinate from succinyl-CoA (ligase route)
Step 1 of 1: Succinate--CoA ligase [ADP-forming] subunit beta, gene sucC (Suden_1050), UniProt Q30RQ3, EC 6.2.1.5
  succinyl-CoA + ADP + phosphate => succinate + ATP + CoA [RHEA:17661]
  succinyl-CoA + GDP + phosphate => GTP + succinate + CoA [RHEA:22120]
  Cofactors: Mg(2+)
  Evidence for the pathway: by sequence model
